MNXR202728: reaction in the MetaNetX namespace

Reaction: a 1-acyl-sn-glycero-3-phosphocholine (MNXM1108002) + a triacylglycerol (MNXM732992) = a 1,2-diacyl-sn-glycero-3-phosphocholine (MNXM1364390) + a 1,2-diacylglycerol (MNXM738568)
Not balanced or not checked.

The same reaction in each source database:
- Rhea 77743: a 1,2-diacylglycerol + a 1,2-diacyl-sn-glycero-3-phosphocholine = a triacylglycerol + a 1-acyl-sn-glycero-3-phosphocholine
